A lipid-related gene of Mus musculus (LIPID MAPS Proteome Database).

GO function: catalytic activity (IEA)
GO process: regulation of extrinsic apoptotic signaling pathway (IEA)
GO component: endoplasmic reticulum (IEA); mitochondrial inner membrane (IDA); mitochondrion (IDA); nucleolus (IEA)
Domains: AMP-binding, conserved site; AMP-dependent synthetase/ligase

Together, these records describe Acsl5, acyl-CoA synthetase long-chain family member 5 (Mus musculus).